# Cystathionine beta-synthase (CYS4, YGR155W, UniProt P32582); also called Beta-thionase, Serine sulfhydrase, Sulfur transfer protein 4

Organism: Saccharomyces cerevisiae S288C
EC: 4.2.1.22
General function: Involved in cysteine biosynthetic process from serine
Specific function: L-serine + L-homocysteine = L-cystathionine + H(2)O

## Reactions
Homocysteine + L-Serine => water + L-Cystathionine
L-Homocysteine + L-Serine => L-Cystathionine + water

## Pathways
Cysteine Metabolism (PW002383); Selenocompound metabolism (PW002472); Sulfur metabolism (PW002483); Cysteine and methionine metabolism (ec00270); Glycine, serine and threonine metabolism (ec00260); Selenocompound metabolism (ec00450); Sulfur metabolism (ec00920)

## Metabolites
L-Serine; L-Cystathionine; Homocysteine; L-Homocysteine; water

## Gene Ontology
Component: cell part; intracellular part; cytoplasm
Function: carbon-oxygen lyase activity; hydro-lyase activity; catalytic activity; lyase activity; cystathionine beta-synthase activity; binding; cofactor binding; pyridoxal phosphate binding
Process: serine family amino acid metabolic process; L-serine metabolic process; sulfur amino acid metabolic process; sulfur amino acid biosynthetic process; metabolic process; cysteine biosynthetic process from serine; cellular metabolic process; cysteine biosynthetic process; cellular amino acid and derivative metabolic process; cysteine biosynthetic process via cystathionine; cellular amino acid metabolic process

## References
PMID 8366024, PMID 8022826, PMID 8585325, PMID 9169869, PMID 14562106, PMID 17563356, PMID 18407956